Relations of Homo sapiens MOB3C in Comparative Toxicogenomics Database, through Pathway Commons

MOB3C is affected by 5-aza-2'-deoxycytidine [PMID 23300844]; S-(1,2-dichlorovinyl)-L-cysteine [PMID 35811015]; acrolein [PMID 32699268]; alpha-pinene [PMID 32699268]; aristolochic acid A [PMID 33212167]; atrazine [PMID 22378314]; benzo[a]pyrene [PMID 27901495]; cisplatin [PMID 23300844, 27392435]; doxorubicin [PMID 29803840]; gallic acid [PMID 34408198]; leflunomide [PMID 28988120]; lipopolysaccharide [PMID 35811015]; methylmercury chloride [PMID 28001369]; ozone [PMID 32699268]; silicon dioxide [PMID 25895662]; sunitinib [PMID 31533062]; testosterone [PMID 33359661]; valproic acid [PMID 29154799]; volatile organic compound [PMID 32699268].